Biosynthesis of aminonucleosides
Mining Translation Inhibitors by a Unique Peptidyl-Aminonucleoside Synthetase Reveals Cystocin Biosynthesis and Self-Resistance. Vera A. Alferova, et al. Int J Mol Sci. 2024 Dec;25(23). PMC11641026, F4

Biosynthesis of aminonucleosides. (A) Structures of Cst and related compounds. Nucleoside cores are highlighted in orange, while peptidyl fragments are marked in blue. (B) The suggested cst BGC (Orf1-Orf20) with some proposed functions and the comparison with pur BGC from Streptomyces alboniger strain ATCC 12461 sequence (NZ_CP023695.1). (C) The proposed biosynthetic pathway of Cst

Possible Homo sapiens genes, matched automatically to the figure's text: CSTB, CSTA, MT-TA
